MNXR176257: iron:rusticyanin reductase

Reaction: an oxidized rusticyanin + Fe(2+) = a reduced rusticyanin + Fe(3+)
Mass and charge balanced.
Compounds:
- an oxidized rusticyanin (MNXM12551; metacycM:Oxidized-Rusticyanins), H2CuN2S2*4, charge 2, SMILES [*]N[Cu+2](N[*])(S[*])S[*]
- Fe(2+) (MNXM1370983; chebi:29033), Fe, charge 2, SMILES [Fe+2]
- a reduced rusticyanin (MNXM12877; metacycM:Reduced-Rusticyanins), H2CuN2S2*4, charge 1, SMILES [*]N[Cu+](N[*])(S[*])S[*]
- Fe(3+) (MNXM1370984; chebi:29034), Fe, charge 3, SMILES [Fe+3]
EC numbers: 1.16.9.1 (iron:rusticyanin reductase)

The same reaction in each source database:
- ModelSEED rxn22373 (iron:rusticyanin reductase; Cyc2; Fe(II):rusticyanin oxidoreductase; RXN-12075.c): Fe+2 + Oxidized-Rusticyanins = Fe+3 + Reduced-Rusticyanins
